# benzoyl-CoA:benzyl alcohol O-benzoyltransferase
KEGG reaction R09528

## Equation
Benzoyl-CoA + Benzyl alcohol <=> Benzyl benzoate + CoA

## Compounds
* CoA (C00010, C21H36N7O16P3S)
* Benzoyl-CoA (C00512, C28H40N7O17P3S)
* Benzyl alcohol (C00556, C7H8O)
* Benzyl benzoate (C12537, C14H12O2)

## Substrate-product pairs
* CoA / Benzoyl-CoA (RC00004)
* Benzyl alcohol / Benzyl benzoate (RC00041)

## Enzymes
* benzyl alcohol O-benzoyltransferase (EC 2.3.1.196)

## Cross-references
* RHEA: 30414
